# TAF6
Organism: Homo sapiens

Complexes listed under this subunit:
- TAF1, TAF6 x2, TAF7, TAF2, TAF8 [PDB; PDB:7egh]